Organism: Cereibacter sphaeroides (strain ATCC 17025 / ATH 2.4.3) (Rhodobacter sphaeroides)

Sub-pathway: 5-amino-1-(5-phospho-D-ribosyl)imidazole from N(2)-formyl-N(1)-(5-phospho-D-ribosyl)glycinamide
Step 1 of 2: Phosphoribosylformylglycinamidine synthase subunit PurL, gene purL (Rsph17025_0894), UniProt A4WQY3, EC 6.3.5.3
  N(2)-formyl-N(1)-(5-phospho-beta-D-ribosyl)glycinamide + L-glutamine + ATP + H2O = 2-formamido-N(1)-(5-O-phospho-beta-D-ribosyl)acetamidine + L-glutamate + ADP + phosphate + H(+) [RHEA:17129]
  Location: Cytoplasm
  Evidence for the pathway: by sequence model
Step 2 of 2: Phosphoribosylformylglycinamidine cyclo-ligase, gene purM (Rsph17025_3066), UniProt A4WX36, EC 6.3.3.1
  2-formamido-N(1)-(5-O-phospho-beta-D-ribosyl)acetamidine + ATP = 5-amino-1-(5-phospho-beta-D-ribosyl)imidazole + ADP + phosphate + H(+) [RHEA:23032]
  Location: Cytoplasm
  Evidence for the pathway: by sequence model

Sub-pathway: 5-formamido-1-(5-phospho-D-ribosyl)imidazole-4-carboxamide from 5-amino-1-(5-phospho-D-ribosyl)imidazole-4-carboxamide (10-formyl THF route)
Step 1 of 1: Bifunctional purine biosynthesis protein PurH, gene purH (Rsph17025_2928), UniProt A4WWQ0, EC 2.1.2.3, 3.5.4.10
  (6R)-10-formyltetrahydrofolate + 5-amino-1-(5-phospho-beta-D-ribosyl)imidazole-4-carboxamide = 5-formamido-1-(5-phospho-D-ribosyl)imidazole-4-carboxamide + (6S)-5,6,7,8-tetrahydrofolate [RHEA:22192]
  IMP + H2O = 5-formamido-1-(5-phospho-D-ribosyl)imidazole-4-carboxamide [RHEA:18445]
  Evidence for the pathway: by sequence model

Sub-pathway: IMP from 5-formamido-1-(5-phospho-D-ribosyl)imidazole-4-carboxamide
Step 1 of 1: Bifunctional purine biosynthesis protein PurH, gene purH (Rsph17025_2928), UniProt A4WWQ0, EC 2.1.2.3, 3.5.4.10
  (6R)-10-formyltetrahydrofolate + 5-amino-1-(5-phospho-beta-D-ribosyl)imidazole-4-carboxamide = 5-formamido-1-(5-phospho-D-ribosyl)imidazole-4-carboxamide + (6S)-5,6,7,8-tetrahydrofolate [RHEA:22192]
  IMP + H2O = 5-formamido-1-(5-phospho-D-ribosyl)imidazole-4-carboxamide [RHEA:18445]
  Evidence for the pathway: by sequence model

Pathway: IMP biosynthesis via de novo pathway (purine metabolism) in Cereibacter sphaeroides (strain ATCC 17025 / ATH 2.4.3) (Rhodobacter sphaeroides).
